# amrZ regulon

Organism: Pseudomonas aeruginosa PAO1
Source: Abasy Atlas

Activated targets (16):
- lecA (PA2570), LecA protein: strong evidence
- nirS (PA0519), nitrite reductase: strong evidence
- PA0082, hypothetical protein: strong evidence
- lecB (PA3361), fucose-binding lectin PA-IIL: strong evidence
- PA4625, hypothetical protein: strong evidence
- PA1069, hypothetical protein: strong evidence
- hasAp (PA3407), heme acquisition protein HasAp: strong evidence
- pelB (PA3063), protein PelB: strong evidence
- algD (PA3540), GDP-mannose 6-dehydrogenase AlgD: strong evidence
- prtN (PA0610), transcriptional regulator PrtN: strong evidence
- PA1784, hypothetical protein: strong evidence
- PA0102, carbonic anhydrase: strong evidence
- rhlA (PA3479), rhamnosyltransferase subunit A: strong evidence
- pys2 (PA1150), pyocin S2: strong evidence
- nosR (PA3391), regulatory protein NosR: strong evidence
- vreA (PA0674), VreA protein: strong evidence

Repressed targets (52):
- PA4033, hypothetical protein: strong evidence
- PA4222, ABC transporter ATP-binding protein: strong evidence
- PA1941, hypothetical protein: strong evidence
- PA1680, hypothetical protein: strong evidence
- PA1340, amino acid ABC transporter permease: strong evidence
- PA2567, hypothetical protein: strong evidence
- ctpL (PA4844), chemotaxis transducer: strong evidence
- PA1199, lipoprotein: strong evidence
- PA2867, chemotaxis transducer: strong evidence
- pslA (PA2231), protein PslA: strong evidence
- PA3353, hypothetical protein: strong evidence
- hemH (PA4655), ferrochelatase: strong evidence
- adcA (PA4843), two-component response regulator: strong evidence
- fleQ (PA1097), transcriptional regulator FleQ: strong evidence
- PA3401, hypothetical protein: strong evidence
- PA0494, acetyl-CoA carboxylase biotin carboxylase subunit: strong evidence
- PA1738, transcriptional regulator: strong evidence
- PA3951, hypothetical protein: strong evidence
- pchG (PA4224), pyochelin biosynthetic protein PchG: strong evidence
- PA0472, RNA polymerase sigma factor: strong evidence
- PA3367, hypothetical protein: strong evidence
- PA2462, hypothetical protein: strong evidence
- PA0938, hypothetical protein: strong evidence
- PA1664, hypothetical protein: strong evidence
- PA0172, hypothetical protein: strong evidence
- phzA1 (PA4210), phenazine biosynthesis protein: strong evidence
- PA1088, hypothetical protein: strong evidence
- ispF (PA3627), 2-C-methyl-D-erythritol 2,4-cyclodiphosphate synthase: strong evidence
- PA1657, hypothetical protein: strong evidence
- PA4677, hypothetical protein: strong evidence
- PA5167, C4-dicarboxylate-binding protein: strong evidence
- PA4980, enoyl-CoA hydratase: strong evidence
- PA1668, hypothetical protein: strong evidence
- PA1913, hypothetical protein: strong evidence
- PA3722, hypothetical protein: strong evidence
- PA3413, hypothetical protein: strong evidence
- rhlR (PA3477), transcriptional regulator RhlR: strong evidence
- amrZ (PA3385), alginate and motility regulator Z: strong evidence
- fliF (PA1101), flagellar MS-ring protein: strong evidence
- flp (PA4306), type IVb pilin Flp: strong evidence
- PA3019, ABC transporter ATP-binding protein: strong evidence
- pctC (PA4307), chemotactic transducer PctC: strong evidence
- PA3691, hypothetical protein: strong evidence
- PA4324, hypothetical protein: strong evidence
- PA1939, hypothetical protein: strong evidence
- PA5138, hypothetical protein: strong evidence
- PA0038, hypothetical protein: strong evidence
- PA4683, hypothetical protein: strong evidence
- flgG (PA1082), flagellar basal body rod protein FlgG: strong evidence
- flgE (PA1080), flagellar hook protein FlgE: strong evidence
- PA3235, hypothetical protein: strong evidence
- PA3234, acetate permease: strong evidence

Targets with no stated sign (47):
- PA0149, ECF subfamily sigma-70 factor: strong evidence
- pstC (PA5368), phosphate ABC transporter membrane protein: strong evidence
- wbpM (PA3141), nucleotide sugar epimerase/dehydratase WbpM: strong evidence
- PA1159, cold-shock protein: strong evidence
- pauA (PA1017), pimeloyl-CoA synthetase: strong evidence
- mutY (PA5147), A / G specific adenine glycosylase: strong evidence
- oprJ (PA4597), Multidrug efflux outer membrane protein OprJ: strong evidence
- PA2471, hypothetical protein: strong evidence
- PA3592, hypothetical protein: strong evidence
- PA3110, hypothetical protein: strong evidence
- PA2229, hypothetical protein: strong evidence
- PA3959, hypothetical protein: strong evidence
- PA0165, hypothetical protein: strong evidence
- PA1107, hypothetical protein: strong evidence
- ampDh3 (PA0807), protein AmpDh3: strong evidence
- cobO (PA1272), cob(I)yrinic acid a,c-diamide adenosyltransferase: strong evidence
- cobH (PA2905), precorrin-8X methylmutase: strong evidence
- PA1736, acetyl-CoA acetyltransferase: strong evidence
- xcpP (PA3104), secretion protein XcpP: strong evidence
- PA2461, hypothetical protein: strong evidence
- PA4392, hypothetical protein: strong evidence
- sigX (PA1776), RNA polymerase sigma factor SigX: strong evidence
- PA0263.1, tRNA-Arg: strong evidence
- PA4488, hypothetical protein: strong evidence
- asd (PA3117), aspartate-semialdehyde dehydrogenase: strong evidence
- PA0947, DNA replication initiation factor: strong evidence
- PA3836, hypothetical protein: strong evidence
- putP (PA0783), sodium/proline symporter PutP: strong evidence
- lldA (PA2382), L-lactate dehydrogenase: strong evidence
- pvdS (PA2426), extracytoplasmic-function sigma-70 factor: strong evidence
- PA1055, monovalent cation/H+ antiporter subunit C: strong evidence
- PA0691, hypothetical protein: strong evidence
- PA1383, hypothetical protein: strong evidence
- PA4987, transcriptional regulator: strong evidence
- gbdR (PA5380), protein GbdR: strong evidence
- femI (PA1912), ECF sigma factor FemI: strong evidence
- rhlE (PA0428), ATP-dependent RNA helicase: strong evidence
- fpvI (PA2387), RNA polymerase sigma factor: strong evidence
- dnaE (PA3640), DNA polymerase III subunit alpha: strong evidence
- PA1473, hypothetical protein: strong evidence
- PA3854, GIY-YIG nuclease superfamily protein: strong evidence
- PA1131, major facilitator superfamily transporter: strong evidence
- PA2504, hypothetical protein: strong evidence
- PA1363, ECF subfamily sigma-70 factor: strong evidence
- PA1211, hypothetical protein: strong evidence
- PA3533, hypothetical protein: strong evidence
- surA (PA0594), peptidyl-prolyl cis-trans isomerase SurA: strong evidence

Regulator gene: PA3385, alginate and motility regulator Z
